# OSER1
Organism: Homo sapiens
Identifier: Q9NX31
Protein name: Oxidative stress-responsive serine-rich protein 1

Regulation collected from pathway and interaction resources:
AR (Androgen receptor) regulates transcription of OSER1 [HTRIdb; PMID 20610535]

Intercellular roles and location: intracellular